Uncharacterized adenine-specific methylase yhdJ (yhdJ, b3262, UniProt P28638)

Organism: Escherichia coli K-12 MG1655
EC: 2.1.1.72
Location: Cytoplasmic
General function: Involved in DNA binding
Specific function: S-adenosyl-L-methionine + DNA adenine = S- adenosyl-L-homocysteine + DNA 6-methylaminopurine

Reactions
S-Adenosylmethionine + DNA adenine <=> S-Adenosylhomocysteine + DNA 6-methylaminopurine

Metabolites
S-Adenosylhomocysteine

Gene Ontology
Function: binding; catalytic activity; DNA binding; methyltransferase activity; N-methyltransferase activity; nucleic acid binding; transferase activity; transferase activity, transferring one-carbon groups
Process: cellular macromolecule metabolic process; cellular metabolic process; DNA alkylation; DNA metabolic process; DNA methylation; DNA modification; macromolecule metabolic process; metabolic process; methylation; one-carbon metabolic process

References
PMID 1459953, PMID 9278503, PMID 16738553, PMID 2835774